BioModels BIOMD0000000822: Dorvash2019 - Dynamic modeling of signal transduction by mTOR complexes in cancer

Publication: PMID 31493485
Annotated as: NCIT:C2201, EFO:0000311, NCIT:C43382

This model is based on: Dynamic modeling of signal transduction by mTOR complexes in cancer
Author: Mohammadreza Dorvash, Mohammad Farahmandnia, Pouria Mosaddeghi, Mitra Farahmandnejad, Hosein Saber, Mohammadhossein Khorraminejad-Shirazi, Amir Azadi, Iman Tavassoly
Abstract: Signal integration has a crucial role in the cell fate decision and dysregulation of the cellular signaling pathways is a primary characteristic of cancer. As a signal integrator, mTOR shows a complex dynamical behavior which determines the cell fate at different cellular processes levels, including cell cycle progression, cell survival, cell death, metabolic reprogramming, and aging. The dynamics of the complex responses to rapamycin in cancer cells have been attributed to its differential time-dependent inhibitory effects on mTORC1 and mTORC2, the two main complexes of mTOR. Two explanations were previously provided for this phenomenon: 1-Rapamycin does not inhibit mTORC2 directly, whereas it prevents mTORC2 formation by sequestering free mTOR protein (Le Chatelier’s principle). 2-Components like Phosphatidic Acid (PA) further stabilize mTORC2 compared with mTORC1. To understand the mechanism by which rapamycin differentially inhibits the mTOR complexes in the cancer cells, we present a mathematical model of rapamycin mode of action based on the first explanation, i.e., Le Chatelier’s principle. Translating the interactions among components of mTORC1 and mTORC2 into a mathematical model revealed the dynamics of rapamycin action in different doses and time-intervals of rapamycin treatment. This model shows that rapamycin has stronger effects on mTORC1 compared with mTORC2, simply due to its direct interaction with free mTOR and mTORC1, but not mTORC2, without the need to consider other components that might further stabilize mTORC2. Based on our results, even when mTORC2 is less stable compared with mTORC1, it can be less inhibited by rapamycin.

Compartments: compartment (size 1) NCIT:C13413

Species
- Cytosolic Rapamycin: symbol Cytosolic_Rapamycin; initial 0; CHEBI:9168; NCIT:C61554
- mTOR: initial 3.75623e-07; NCIT:C2201
- Raptor: initial 3.20159e-07; NCIT:C104769
- Rictor: initial 8.83427e-08; NCIT:C104740
- mTORC1: initial 0; NCIT:C96314
- mTORC2: initial 0; NCIT:C96315
- mTOR:Rapamycin: symbol mTOR_Rapamycin; initial 0; CHEBI:9168; NCIT:C2201
- mTORC1:Rapamycin: symbol mTORC1_Rapamycin; initial 0; CHEBI:9168; NCIT:C96314

Reactions
1. Absorption of Rapamycin: (nothing) => Cytosolic Rapamycin
   rate = compartment * Function_for_Absorption_of_rapamycin(K_abs_Rapam, Rapamycin_Dose)
   GO:0035737
2. Elimination of rapamycin: Cytosolic Rapamycin => (nothing)
   rate = compartment * Function_for_Elimination_of_rapamycin(K_el_Rapam, Cytosolic_Rapamycin)
3. Synthesis of mTOR: (nothing) => mTOR
   rate = compartment * Function_for_Synthesis_of_mTOR(K_syn_mTOR)
4. Degradation of mTOR: mTOR => (nothing)
   rate = compartment * Function_for_Degradation_of_mTOR(K_deg_mTOR, mTOR)
5. Synthesis of Raptor: (nothing) => Raptor
   rate = compartment * Function_for_Synthesis_of_Raptor(K_syn_Raptor)
6. Degradation of Raptor: Raptor => (nothing)
   rate = compartment * Function_for_Degradation_of_Raptor(K_deg_Raptor, Raptor)
7. Synthesis of Rictor: (nothing) => Rictor
   rate = compartment * Function_for_Synthesis_of_Rictor(K_syn_Rictor)
8. Degradation of Rictor: Rictor => (nothing)
   rate = compartment * Function_for_Degradation_of_Rictor(K_deg_Rictor, Rictor)
9. mTORC1 formation and dissociation: mTOR + Raptor <=> mTORC1
   rate = compartment * Function_for_mTORC1_formation_and_dissociation(k_form_C1, mTOR, Raptor, k_diss_C1, mTORC1)
10. mTORC2 formation and dissociation: mTOR + Rictor <=> mTORC2
   rate = compartment * Function_for_mTORC2_formation_and_dissociation(k_form_C2, mTOR, Rictor, k_diss_C2, mTORC2)
11. mTOR - Rapamycin association/sequestration and dissociation: mTOR + Cytosolic Rapamycin <=> mTOR:Rapamycin
   rate = compartment * Function_for_mTOR___Rapamycin_association_sequestration_and_dissociation(k_form_mTOR_Rapam, mTOR, Cytosolic_Rapamycin, k_diss_mTOR_Rapam, mTOR_Rapamycin)
   GO:0072752
12. mTORC1 - Rapamycin association/sequestration and dissociation: mTORC1 + Cytosolic Rapamycin <=> mTORC1:Rapamycin
   rate = compartment * Function_for_mTORC1___Rapamycin_association_sequestration_and_dissociation(k_form_C1_Rapam, mTORC1, Cytosolic_Rapamycin, k_diss_C1_Rapam, mTORC1_Rapamycin)
   GO:0072752
13. Releasing Raptor from mTORC1 - rapamycin complex: mTORC1:Rapamycin <=> mTOR:Rapamycin + Raptor
   rate = compartment * Function_for_Releasing_Raptor_from_mTORC1___rapamycin_complex(k_forward_Raptor_release, mTORC1_Rapamycin, k_reverse_Raptor_release, mTOR_Rapamycin, Raptor)

Functions
- Function_for_Absorption_of_rapamycin(_K_abs_Rapam, Rapamycin_Dose) = _K_abs_Rapam * Rapamycin_Dose
- Function_for_Elimination_of_rapamycin(_K_el_Rapam, _Cytosolic_Rapamycin) = _K_el_Rapam * _Cytosolic_Rapamycin
- Function_for_Synthesis_of_mTOR(_K_syn_mTOR) = _K_syn_mTOR
- Function_for_Degradation_of_mTOR(_K_deg_mTOR, mTOR) = _K_deg_mTOR * mTOR
- Function_for_Synthesis_of_Raptor(_K_syn_Raptor) = _K_syn_Raptor
- Function_for_Degradation_of_Raptor(_K_deg_Raptor, Raptor) = _K_deg_Raptor * Raptor
- Function_for_Synthesis_of_Rictor(_K_syn_Rictor) = _K_syn_Rictor
- Function_for_Degradation_of_Rictor(_K_deg_Rictor, Rictor) = _K_deg_Rictor * Rictor
- Function_for_mTORC1_formation_and_dissociation(_k_form_C1, mTOR, Raptor, _k_diss_C1, mTORC1) = _k_form_C1 * mTOR * Raptor - _k_diss_C1 * mTORC1
- Function_for_mTORC2_formation_and_dissociation(_k_form_C2, mTOR, Rictor, _k_diss_C2, mTORC2) = _k_form_C2 * mTOR * Rictor - _k_diss_C2 * mTORC2
- Function_for_mTOR___Rapamycin_association_sequestration_and_dissociation(_k_form_mTOR_Rapam, mTOR, _Cytosolic_Rapamycin, _k_diss_mTOR_Rapam, _mTOR_Rapamycin) = _k_form_mTOR_Rapam * mTOR * _Cytosolic_Rapamycin - _k_diss_mTOR_Rapam * _mTOR_Rapamycin
- Function_for_mTORC1___Rapamycin_association_sequestration_and_dissociation(_k_form_C1_Rapam, mTORC1, _Cytosolic_Rapamycin, _k_diss_C1_Rapam, _mTORC1_Rapamycin) = _k_form_C1_Rapam * mTORC1 * _Cytosolic_Rapamycin - _k_diss_C1_Rapam * _mTORC1_Rapamycin
- Function_for_Releasing_Raptor_from_mTORC1___rapamycin_complex(_k_forward_Raptor_release, _mTORC1_Rapamycin, _k_reverse_Raptor_release, _mTOR_Rapamycin, Raptor) = _k_forward_Raptor_release * _mTORC1_Rapamycin - _k_reverse_Raptor_release * _mTOR_Rapamycin * Raptor

Parameters
K_abs_Rapam (K_abs@Rapam) = 2.77 1/h; Rapamycin_Dose = 0; K_el_Rapam (K_el@Rapam) = 0.0718632 1/h; K_syn_mTOR (K_syn@mTOR) = 1.6e-27 mol/s; K_deg_mTOR (K_deg@mTOR) = 1e-08 1/s; K_syn_Raptor (K_syn@Raptor) = 2.15e-27 mol/s; K_deg_Raptor (K_deg@Raptor) = 1e-08 1/s; K_syn_Rictor (K_syn@Rictor) = 5.9e-28 mol/s; K_deg_Rictor (K_deg@Rictor) = 1e-08 1/s; k_form_C1 (k_form@C1) = 1.66667e+07 1/(mol*s); k_diss_C1 (k_diss@C1) = 0.08333 1/s; k_form_C2 (k_form@C2) = 1.66667e+07 1/(mol*s)
k_diss_C2 (k_diss@C2) = 0.08333 1/s; k_form_mTOR_Rapam (k_form@mTOR:Rapam) = 1.92e+06 1/(mol*s); k_diss_mTOR_Rapam (k_diss@mTOR:Rapam) = 0.022 1/s; k_form_C1_Rapam (k_form@C1:Rapam) = 1.92e+06 1/(mol*s); k_diss_C1_Rapam (k_diss@C1:Rapam) = 0.022 1/s; k_forward_Raptor_release (k_forward@Raptor release) = 0.01 1/s; k_reverse_Raptor_release (k_reverse@Raptor release) = 1e-05 1/(mol*s)

Events
- dose: when time >= 240 and {time - 24 * ceiling(time / 24) if time < 0 xor 24 < 0; otherwise time - 24 * floor(time / 24)} = 0, set Rapamycin_Dose = Rapamycin_Dose + 8e-20